Hydrogen sulfide biosynthesis in Alcanivorax borkumensis (strain ATCC 700651 / DSM 11573 / NCIMB 13689 / SK2)

Class: Sulfur metabolism

Sub-pathway: sulfite from sulfate
Step 1 of 3: Sulfate adenylyltransferase, gene sat (ABO_0730), UniProt Q0VRM0, EC 2.7.7.4
  sulfate + ATP + H(+) = adenosine 5'-phosphosulfate + diphosphate [RHEA:18133]
  Evidence for the pathway: by sequence model
